The Nod factor and mycorrhizal signaling pathways
Peace Talks and Trade Deals. Keys to Long-Term Harmony in Legume-Microbe Symbioses. Giles E.D. Oldroyd, et al. Plant Physiol. 2005 Apr;137(4):1205-1210. PMC1088314, F1

The Nod factor and mycorrhizal signaling pathways. This signaling pathway has been defined through genetics in the model legumes M. truncatula and L. japonicus, and Medicago sativa. The genes identified are defined in boxes. Mutations in all these genes have been characterized for calcium spiking except SYMRK. In addition, it has been shown that mutations in NFR5 and NFR1 lack the calcium flux, whereas mutations in DMI1 and DMI2 show the first phase of the flux response. Components of the Nod factor (NF) signaling pathway are conserved with mycorrhizal signaling. We presume that genes specific to mycorrhizae must exist at equivalent positions to NFR1 and NFR5 and possibly NSP1 and NSP2.

Candidate Homo sapiens genes, from OCR of the figure and alias matching: CNBP, TGFB1, MYC
